MIBiG BGC0002872: Zaragozic acid A, L-731.120

Organism: Curvularia lunata ATCC 74067 (NCBI taxon 5503)
Biosynthetic class: PKS, Type I (ketide length 6)
Locus: MF806533, positions 1-65714. Evidence linking the locus to the compound: Heterologous expression [doi:10.1021/acs.orglett.7b01534]
Annotation: completeness complete, quality high, entry pending.

Zaragozic acid A is synonymous to Squalestatin A

Compounds
- Zaragozic acid A: also called squalestatin 1; C35H46O14, 690.2888 Da; class Linear polyketide; moieties citrate; SMILES CC[C@H](C)C[C@H](C)/C=C/C(=O)O[C@@H]1[C@H]([C@]2(O[C@@H]([C@]([C@@]1(O2)C(=O)O)(C(=O)O)O)C(=O)O)CCC(=C)[C@H]([C@H](C)CC3=CC=CC=C3)OC(=O)C)O; bioactivity: inhibitor at 12.0 nanomolar; structure evidence: NMR [doi:10.1021/acs.orglett.7b01534]; database ids pubchem:6438355, chemspider:4942838, npatlas:NPA005513
- L-731.120: C23H32O7, 420.2148 Da; class Linear polyketide; moieties citrate; SMILES [C@@]([C@H](CCCCC/C(=C/[C@@H](CC1=CC=CC=C1)C)/C)C(O)=O)(CC(O)=O)(C(O)=O)O; structure evidence: NMR [doi:10.1021/acs.orglett.7b01534]; database ids chemspider:8107558

Genes, in cluster order
- clz1 (AXF50652.1): hypothetical protein
- clz2 (AXF50653.1): highly-reducing polyketide synthase. predicted role: biosynthetic; domain order PKS_KS(Iterative-KS) - PKS_AT - PKS_DH - cMT - PKS_ER - PKS_KR - PKS_PP
- clz3 (AXF50654.1): Probable copper-dependent oxygenase clz3
- clz4 (AXF50656.1): MFS transporter. predicted role: transport
- clz5 (AXF50648.1): short chain dehydrogenase. predicted role: biosynthetic, additional
- clz6 (AXF50655.1): O-acyltransferase. predicted role: biosynthetic, additional; domains Transferase
- clz7 (AXF50649.1): zinc transcription factor
- clz8 (AXF50650.1): hypothetical protein
- clz9 (AXF50651.1): MFS transporter. predicted role: transport
- clz10 (AXF50657.1): phenyalanine ammonia lyase
- clz13 (AXF50658.1): beta-lactamase-like hydrolase. predicted role: biosynthetic, additional
- clz15 (AXF50659.1): CmcJ/NvfI family oxidoreductase
- clz16 (AXF50660.1): CmcJ/NvfI family oxidoreductase
- Clz18 (AXF50661.1): acyltransferase
- clz19 (AXF50662.1): MFS transporter. predicted role: transport
- clz20 (AXF50663.1): squalene synthase. predicted role: biosynthetic; domains phytoene_synt

References: doi:10.1021/acs.orglett.7b01534, doi:10.1016/s0021-9258(19)49754-8, doi:10.1021/jo00052a032